Organism: Acinetobacter baumannii (strain AB0057)

Sub-pathway: glycine from L-serine
Step 1 of 1: Serine hydroxymethyltransferase, gene glyA (AB57_2665), UniProt B7I2R7, EC 2.1.2.1
  (6R)-5,10-methylene-5,6,7,8-tetrahydrofolate + glycine + H2O = (6S)-5,6,7,8-tetrahydrofolate + L-serine [RHEA:15481]
  Cofactors: pyridoxal 5'-phosphate
  Location: Cytoplasm
  Function: Catalyzes the reversible interconversion of serine and glycine with tetrahydrofolate (THF) serving as the one-carbon carrier. This reaction serves as the major source of one-carbon groups required for the biosynthesis of purines, thymidylate, methionine, and other important biomolecules. Also exhibits THF-independent aldolase activity toward beta-hydroxyamino acids, producing glycine and aldehydes, via a retro-aldol mechanism.
  Evidence for the pathway: by sequence model

Pathway: glycine biosynthesis (amino-acid biosynthesis) in Acinetobacter baumannii (strain AB0057).
